ACP1 (acid phosphatase 1, soluble)
Signalling relations curated in SPIKE. Organism: Homo sapiens.

Upstream: MYC activates (+) ACP1 by transcription regulation. MYC putative target genes [Zeller 2006, PMID 17093053]
Downstream: ACP1 activates (+) ZAP70 by dephosphorylation [Bottini 2002, PMID 11976341]
Downstream: ACP1 activates (+) CTNNB1. Extracted automatically from Kegg XML filespath:hsa04520
Interacts with: EIF1B (Y2H) [PMID 17145710]; FNBP1L (IP) [PMID 16169070]; EIF6 (Y2H) [PMID 17145710]; MRPL20 (IP) [PMID 16169070]; VHL (Y2H) [PMID 17145710]; ZAP70 (IP) [PMID 16189514]; SFMBT1 (IP) [PMID 16189514]; IKBKE (Y2H) [PMID 17145710]; PAK2 (Y2H) [PMID 17145710]; EPB41 (Y2H) [PMID 17145710]; TNIK (Y2H) [PMID 17145710]